Organism: Homo sapiens

Ligands in cell-cell communication lists:
KLRD1 (Natural killer cells antigen CD94): listed by Baccin 2019 (via LIANA), OmniPath ligrecextra; most lists have ligand and receptor the other way round; PMID 18448674, 18083576

Receptor: B2M
Protein name: Beta-2-microglobulin